L-arginine biosynthesis in Leifsonia xyli subsp. xyli (strain CTCB07)

Class: Amino-acid biosynthesis

Sub-pathway: L-arginine from L-ornithine and carbamoyl phosphate
Step 1 of 3: Ornithine carbamoyltransferase, gene argF (Lxx06070), UniProt Q6AGC9, EC 2.1.3.3
  carbamoyl phosphate + L-ornithine = L-citrulline + phosphate + H(+) [RHEA:19513]
  Location: Cytoplasm
  Evidence for the pathway: by sequence model
Step 2 of 3: Argininosuccinate synthase, gene argG (Lxx21970), UniProt Q6ACL1, EC 6.3.4.5
  L-citrulline + L-aspartate + ATP = 2-(N(omega)-L-arginino)succinate + AMP + diphosphate + H(+) [RHEA:10932]
  Location: Cytoplasm
  Evidence for the pathway: by sequence model
Step 3 of 3: Argininosuccinate lyase, gene argH (Lxx06080), UniProt Q6AGC8, EC 4.3.2.1
  2-(N(omega)-L-arginino)succinate = fumarate + L-arginine [RHEA:24020]
  Location: Cytoplasm
  Evidence for the pathway: by sequence model

Sub-pathway: N(2)-acetyl-L-ornithine from L-glutamate
Step 2 of 4: Acetylglutamate kinase, gene argB (Lxx06050), UniProt Q6AGD1, EC 2.7.2.8
  N-acetyl-L-glutamate + ATP = N-acetyl-L-glutamyl 5-phosphate + ADP [RHEA:14629]
  Location: Cytoplasm
  Evidence for the pathway: by sequence model
Step 3 of 4: N-acetyl-gamma-glutamyl-phosphate reductase, gene argC (Lxx06030), UniProt Q6AGD3, EC 1.2.1.38
  N-acetyl-L-glutamate 5-semialdehyde + phosphate + NADP(+) = N-acetyl-L-glutamyl 5-phosphate + NADPH + H(+) [RHEA:21588]
  Location: Cytoplasm
  Evidence for the pathway: by sequence model
